# PR:O96017

Organism: Homo sapiens
Source: iPTMnet

Substrates (phosphorylation sites) (1):
- BRCA2 (BRCA2 DNA repair associated): T3387 (PRO); PMID 18317453, 24627786
